A KEGG organism pathway
Organism: Homo sapiens (human) (Eukaryotes > Animals > Mammals > Primates)

Reactions:
cis-4-Hydroxy-D-proline => 1-Pyrroline-4-hydroxy-2-carboxylate. cis-4-Hydroxy-D-proline + Oxygen <=> 1-Pyrroline-4-hydroxy-2-carboxylate + Hydrogen peroxide (R04221, EC 1.4.3.3). Catalysed by D-amino-acid oxidase: DAO (1610).
D-Ornithine => 5-Amino-2-oxopentanoic acid. D-Ornithine + H2O + Oxygen <=> 5-Amino-2-oxopentanoic acid + Ammonia + Hydrogen peroxide (R02457, EC 1.4.3.3). Catalysed by D-amino-acid oxidase: DAO.
D-Arginine => 5-Guanidino-2-oxopentanoate. D-Arginine + H2O + Oxygen <=> 5-Guanidino-2-oxopentanoate + Ammonia + Hydrogen peroxide (R02923, EC 1.4.3.3). Catalysed by D-amino-acid oxidase: DAO.
D-Aspartate => Oxaloacetate. D-Aspartate + H2O + Oxygen <=> Oxaloacetate + Ammonia + Hydrogen peroxide (R00359, EC 1.4.3.1). Catalysed by D-aspartate oxidase: DDO (8528).
D-Glutamine => D-Glutamate. D-Glutamine + H2O <=> D-Glutamate + Ammonia (R01579, EC 3.5.1.2). Catalysed by glutaminase: GLS2 (27165), GLS (2744).
D-Glutamate => 5-Oxo-D-proline. D-Glutamate <=> 5-Oxo-D-proline + H2O (R01583, EC 4.2.1.48). Catalysed by D-glutamate cyclase: DGLUCY (80017).
L-Serine <=> D-Serine (R00589, EC 5.1.1.18). Catalysed by serine racemase: SRR (63826).
D-Proline => 1-Pyrroline-2-carboxylate. D-Proline + Oxygen <=> 1-Pyrroline-2-carboxylate + Hydrogen peroxide (R02894, EC 1.4.3.3). Catalysed by D-amino-acid oxidase: DAO.

Compounds on the reference map, across all species:
Pyruvate; L-Glutamate; 2-Oxoglutarate; Oxaloacetate; Glycine; L-Alanine; L-Lysine; L-Aspartate; L-Arginine; L-Glutamine; L-Serine; L-Methionine; L-Ornithine; L-Phenylalanine; Acetaldehyde; L-Cysteine; D-Alanine; Putrescine; L-Histidine; L-Proline; Phenylpyruvate; L-Threonine; D-Glutamate; D-Aspartate; 5-Aminopentanoate; 2,5-Dioxopentanoate; D-Ornithine; N-Acetyl-L-glutamate; LL-2,6-Diaminoheptanedioate; meso-2,6-Diaminoheptanedioate; UDP-N-acetylmuramoyl-L-alanyl-D-glutamate; D-Lysine; D-Serine; D-Proline; D-Arginine; D-Cysteine; D-Glutamine; D-Threonine; D-Methionine; D-Alanyl-D-alanine; 5-Amino-2-oxopentanoic acid; Hydroxyproline; 4-Methylthio-2-oxobutanoic acid; Bacitracin; Cadaverine; D-Lombricine; 5-Oxo-D-proline; D-Phenylalanine; N-Phospho-D-lombricine; 6-Amino-2-oxohexanoate; 2-Amino-4-oxopentanoic acid; cis-4-Hydroxy-D-proline; 1-Pyrroline-2-carboxylate; 5-Guanidino-2-oxopentanoate; 5-D-Glutamyl-D-glutamyl-peptide; (2R,4S)-2,4-Diaminopentanoate; O-D-Alanyl-poly(ribitol phosphate); 1-Pyrroline-4-hydroxy-2-carboxylate; D-Alanyl-alanyl-poly(glycerolphosphate); (2R,5S)-2,5-Diaminohexanoate; N-Acetyl-D-phenylalanine; 2-Amino-5-oxohexanoate; Linatine; 2-Oxo-4-hydroxy-5-aminovalerate; Pyrrole-2-carboxylate; D-Histidine; Staphylopine; (2S)-2-Amino-4-{[(1R)-1-carboxy-2-(1H-imidazol-4-yl)ethyl]amino}butanoate; N-Acetyl-D-glutamate

The pathway described above: D-Amino acid metabolism - Homo sapiens (human)
KEGG pathway hsa00470
Class: Metabolism > Metabolism of other amino acids

Related pathways:
Glycolysis / Gluconeogenesis; Citrate cycle (TCA cycle); Alanine, aspartate and glutamate metabolism; Glycine, serine and threonine metabolism; Cysteine and methionine metabolism; Lysine degradation; Arginine and proline metabolism; Histidine metabolism; Phenylalanine metabolism; Pyruvate metabolism

References:
Miyamoto T and Homma H. D-Amino acid metabolism in bacteria. J Biochem 170:5-13 (2021) PMID:33788945
Ghssein G et al. Biosynthesis of a broad-spectrum nicotianamine-like metallophore in Staphylococcus aureus. Science 352:1105-9 (2016) PMID:27230378
